Possible Homo sapiens genes, matched automatically to the figure's text: DLX3, TDO2, KATNB1, F11R, TSTD1, KMO, IDO1, KYNU

Caption: The kynurenine pathway. Breakdown of the kynurenine pathway in the brain as related to neurodegeneration. The four primary metabolites in the kynurenine pathway that readily cross the BBB are tryptophan, L-kynurenine, 3-hydroxykynurenine, and anthranilic acid. The metabolism of kynurenine metabolites in the brain occurs in two separate cells, microglial cells and astrocytes. In microglial cells, kynurenine is converted to 3-hydroxykynurenine, which causes oxidative damage and serves as the entry point of QA. QA is excitotoxic and neurotoxic. It acts as an agonist to the N-methyl-D-aspartate receptor and causes oxidative stress in the central nervous system. In astrocytes, L-kynurenine is converted to KA, an antagonist to the N-methyl-D-aspartate and alpha-7 nicotinic acetylcholine receptor. It also acts as a neuroprotective agent by blocking QA-induced neurodegeneration.
Paper: Hypoxia and the Kynurenine Pathway: Implications and Therapeutic Prospects in Alzheimer's Disease. Oluyomi Stephen Adeyemi, et al. Oxid Med Cell Longev. 2021;2021:5522981. PMC8598363, F3
Pathway figure: Hypoxia and the Kynurenine Pathway: Implications and Therapeutic Prospects in Alzheimer's Disease
